Reaction: heptadecane (MNXM1093198) + Oxidized-ferredoxins (MNXM588581) + carbon monoxide(1+) (MNXM726638) = octadecanal (MNXM2269) + Reduced-ferredoxins (MNXM681091)
Not balanced or not checked.

The same reaction in each source database:
- ModelSEED: H+ + Octadecanal + Reduced-ferredoxins = CO + Heptadecane + Oxidized-ferredoxins

Names: OCTADECANAL-DECARBONYLASE-RXN.r; aldehyde oxygenase (deformylating)
EC numbers: 4.1.99.5 (aldehyde oxygenase (deformylating))
Source identifiers: ModelSEED rxn38242
MetaNetX MNXR182524
